SynGO synapse annotation of Farp1
GO-CAM causal activity model. Organism: Rattus norvegicus.
Rationale: Fig.6A,B shows that manipulating the expression level of Farp1 in postsynaptic neurons acts across synapses to regulate the intensity of the active zone marker bassoon at the presynaptic inputs these postsynaptic neurons receive. Fig.6C shows that this retrograde trans-synaptic effect of Farp1 depends on SynCAM 1. These results support that postsynaptic Farp1 can modulate the composition of presynaptic active zones.. Experimental description: 1/11/2017 Pim - Cells: "Primary hippocampal neurons were dissected at P0 from rats or SynCAM 1 KO mice" Cells in Fig.6 are rat (panel A/B) and mouse (panel C/D). - The overexpressed Farp1 protein is of rat species: "To generate a plasmid for the expression of Farp1, the full-length coding sequence was amplified from a rat brain P11 cDNA library" - Mouse annotation can also be made.
Gene products: Farp1

Annotated activities:
1. activity of Farp1 [PMID 23209303]
   part of: regulation of presynapse assembly (occurs in glutamatergic synapse (part of hippocampal formation)) [PMID 23209303]